MNXR178731: TRANS-RXNAVI-26433.ce.brachyexp.CPD-10728_CPD-10728

Reaction: beta-L-fructopyranose [side 1] = beta-L-fructopyranose [side 2]
Mass and charge balanced. Transport between compartments.
Compounds:
- beta-L-fructopyranose (MNXM44129; chebi:37729), C6H12O6, charge 0, SMILES OC[C@]1(O)OC[C@H](O)[C@H](O)[C@H]1O

The same reaction in each source database:
- ModelSEED rxn29395 (TRANS-RXNAVI-26433.ce.brachyexp.CPD-10728_CPD-10728): beta-L-fructopyranose [outside] = beta-L-fructopyranose [inside]
